A human disease entry

[Genes]
* TRNK (tRNA-Lys)
* TRNL1 (tRNA-Leu)
* TRNH (tRNA-His)
* TRNS1 (tRNA-Ser)
* TRNS2 (tRNA-Ser)
* TRNI (tRNA-Ile)
* TRNF (tRNA-Phe)
* TRNP (tRNA-Pro)
* MTND5 (NADH dehydrogenase subunit 5)

[Pathways]
* Aminoacyl-tRNA biosynthesis (hsa00970)
* Oxidative phosphorylation (hsa00190)

Name of this disease: Myoclonic Epilepsy and Ragged-Red Fiber Disease
KEGG disease H01356
Also called: MERRF syndrome; Fukuhara syndrome
Category: Inherited metabolic disorder, Mitochondrial disease

Myoclonic Epilepsy and Ragged-Red Fiber Disease (MERRF) is a mitochondrial encephalomyopathy characterized by myoclonic seizures, cerebellar ataxia, myopathy, and ragged-red fibers (RRFs) on muscle biopsy. RRFs are muscle fibers with subsarcolemmal mitochondria that stained red with Gomori trichrome stain. The MERRF syndrome is most commonly caused by the A8344G mutation in the mitochondrial tRNA Lys gene.

[Parent group]
* Progressive myoclonic epilepsy
* Mitochondrial disease

[Classification]
* Human diseases in ICD-11 classification > 08 Diseases of the nervous system > Diseases of neuromuscular junction or muscle > Primary disorders of muscles > 8C73  Mitochondrial myopathies

[Cross-references]
* ICD-11: 8C73.Y
* MeSH: D017243
* OMIM: 545000

[References]
* Noer AS et al. A tRNA(Lys) mutation in the mtDNA is the causal genetic lesion underlying myoclonic epilepsy and ragged-red fiber (MERRF) syndrome. Am J Hum Genet 49:715-22 (1991) PMID:1910259
* Liu K et al. MERRF/MELAS overlap syndrome due to the m.3291T>C mutation. Metab Brain Dis 29:139-44 (2014) doi:10.1007/s11011-013-9464-5
